Several tumors
Organism: Homo sapiens
Source: UniProt tissue, tissue

Members (4):
- INSR, NBEAL1, PAPOLG, PHACTR3